Regulon: BPC1 regulon
Species: Arabidopsis thaliana
Database: ATRM (Arabidopsis Transcriptional Regulatory Map)
Regulator gene: AT2G01930, basic pentacysteine1

Repressed targets (1):
- STK (AT4G09960), K-box region and MADS-box transcription factor family protein: PMID 15722463
